[Tyrosine-3-monoxygenase]
KEGG compound C03643

Reactions:
- ATP + [Tyrosine-3-monoxygenase] <=> ADP + Phospho-[tyrosine-3-monoxygenase] (R04275, EC 2.7.11.6)

Comment:
- Generic compound in reaction hierarchy

Cross-references:
- PubChem: 6425
